ATP-producing metabolic pathways in distinct immune cell subsets
Metabolic substrate utilization in stress-induced immune cells. Xiaomin Zhang, et al. Intensive Care Med Exp. 2020 Dec;8(Suppl 1):28. PMC7746792, Fig. 1

ATP-producing metabolic pathways in distinct immune cell subsets. Glucose oxidation to pyruvate via glycolysis is a fast reaction generating 2 mol of ATP per mol glucose. This aerobic glycolysis is complemented by the PPP that can produce further metabolic precursor molecules and is involved in ROS production. Pyruvate can be converted to lactate or can be further oxidized to acetyl-CoA entering the mitochondrial TCA cycle (yellow box). The TCA cycle (red box) generates reducing equivalents NADH and FADH2 which are utilized in the mitochondrial respiratory chain to build up the proton gradient across the mitochondrial inner membrane by complexes I–IV of the respiratory chain. As a by-product, ROS and RNS are produced. Oxidative phosphorylation produces larger amounts of ATP (36–38 mol/mol glucose) by complex V. Immune cells are also able to utilize substrates such as glutamine, which enters these pathways via the TCA metabolite α-ketoglutarate, and fatty acids, which are oxidized to acetyl-CoA via β-oxidation. Granulocytes and M1 macrophages have a highly glycolytic metabolism (yellow box) even when oxygen is available. Their TCA cycle and respiratory chain activity is kept at low level. Tn, Tm, and Treg cells as well as monocytes and M2 macrophages primarily perform OXPHOS and are also able to metabolize fatty acids and glutamine in order to fuel the TCA cycle (red box). Teff cells have a highly active metabolism including all of the pathways described (green box). These pathways do not only culminate in ATP production but also provide other biosynthetic pathways with metabolic precursors thus supporting different functional necessities of the immune cell populations. Abbreviations: ADP, adenosine diphosphate; ATP, adenosine triphosphate; CoA, coenzyme A; FADH2/FAD, flavin adenine dinucleotide in its reduced/oxidized form; IMS, intermembrane space; MM, mitochondrial membrane; NADH/NAD+, nicotinamide adenine dinucleotide in its reduced/oxidized form; OXPHOS, oxidative phosphorylation; PPP, pentose phosphate pathway; ROS, reactive oxygen species; RNS, reactive nitrogen species; TCA, tricarboxylic acid cycle; Teff, effector T cell; Tn, naïve T cell; Tm, memory T cell; Treg, regulatory T cell
